Kulyashov2020 - Genome-Scale Metabolic Model for Geobacillus icigianus (BioModels BIOMD0000001091): Primary bile acid biosynthesis
Organism: Geobacillus icigianus
7 reactions and 15 genes.
The model assigns no subsystems; reactions are grouped by the KEGG pathway of their KEGG reaction, so a group may be only a fragment of its pathway.

1. chenodeoxycholoyltaurine amidohydrolase, EC 3.5.1.24, 3.5.1.74
   H2O + Taurochenodeoxycholate <=> Chenodiol + Taurine  (cytosol)
   Genes: EP10_18755 and EP10_08820 and KFX36047.1 and EP10_11585 and KFX30882.1 and EP10_15430 and EP10_02120 and KFX31431.1 and KFX32696.1 and EP10_15435
   Rhea 16310, 16312; KEGG R03977; MetaNetX MNXR108563

2. Glycochenodeoxycholate amidohydrolase, EC 3.5.1.24
   Glycochenodeoxycholate + H2O <=> Chenodiol + Glycine  (cytosol)
   Genes: EP10_18755 and EP10_08820 and KFX36047.1 and EP10_11585 and EP10_15430 and KFX30882.1 and EP10_02120 and KFX31431.1 and KFX32696.1 and EP10_15435
   KEGG R03975; MetaNetX MNXR108562

3. Glycocholate amidohydrolase, EC 3.5.1.24
   Glycocholate + H2O <=> Cholate + Glycine  (cytosol)
   Genes: EP10_18755 and EP10_08820 and KFX36047.1 and EP10_11585 and KFX30882.1 and EP10_15430 and EP10_02120 and KFX31431.1 and KFX32696.1 and EP10_15435
   Rhea 19356, 19354; KEGG R05835; MetaNetX MNXR109872

4. Taurocholate amidohydrolase, EC 3.5.1.24
   H2O + Taurocholate <=> Cholate + Taurine  (cytosol)
   Genes: EP10_18755 and EP10_08820 and KFX36047.1 and EP10_11585 and KFX30882.1 and EP10_15430 and EP10_02120 and KFX31431.1 and KFX32696.1 and EP10_15435
   KEGG R02797; MetaNetX MNXR107729

5. 3alpha,7alpha,12alpha,24-tetrahydroxy-5beta-cholestanoyl-CoA:NAD+ oxidoreductase, EC 1.1.1.35
   3alpha,7alpha,12alpha,24-Tetrahydroxy-5beta-cholestanoyl-CoA + NAD <=> 3alpha,7alpha,12alpha-Trihydroxy-5beta-24-oxocholestanoyl-CoA + H+ + NADH  (cytosol)
   Genes: EP10_12560 and KFX35510.1 and EP10_03770 and EP10_17485
   KEGG R04812; MetaNetX MNXR109136

6. 24-Hydroxycholesterol,NADPH:oxygen oxidoreductase(7alpha-hydroxylating), EC 1.14.13.99
   H+ + NADPH + O2 + Cerebrosterol <=> H2O + NADP + (24S)-Cholest-5-ene-3beta,7alpha,24-triol  (cytosol)
   Genes: KFX35742.1
   Rhea 46127; KEGG R07208; MetaNetX MNXR110896

7. 3alpha,7alpha,24-trihydroxy-5beta-cholestanoyl-CoA:NAD+ oxidoreductase, EC 1.1.1.35
   NAD + 3alpha,7alpha,24-Trihydroxy-5beta-cholestanoyl-CoA <=> 3alpha,7alpha-Dihydroxy-5beta-24-oxocholestanoyl-CoA + H+ + NADH  (cytosol)
   Genes: EP10_12560 and EP10_03770 and KFX35510.1 and EP10_17485
   KEGG R04810; MetaNetX MNXR109134

Genes: EP10_18755, EP10_08820, KFX36047.1, EP10_11585, KFX30882.1, EP10_15430, EP10_02120, KFX31431.1, KFX32696.1, EP10_15435, EP10_12560, KFX35510.1, EP10_03770, EP10_17485, KFX35742.1